Phosphatidylglycerol dioctadecanoyl (cpd15540) in ModelSEED biochemistry

formula C42H82O10P, charge -1, mass 777.0

Synonyms: Phosphatidylglycerol (dioctadecanoyl, n-C18:0)

BiGG pg180

Formed in:
- ATP + ocdca + 2-Acyl-sn-glycero-3-phosphoglycerol octadecanoyl <=> PPi + AMP + Phosphatidylglycerol dioctadecanoyl (rxn07965, EC 2.3.1.40)
- H2O + cardiolipin tetraoctadecanoyl <=> 1,2-dioctadecanoyl-sn-glycerol 3-phosphate + Phosphatidylglycerol dioctadecanoyl (rxn08224)
- H2O [inside] + ATP [inside] + Phosphatidylglycerol dioctadecanoyl [inside] => ADP [inside] + Phosphate [inside] + H+ [inside] + Phosphatidylglycerol dioctadecanoyl [outside] (rxn09090)
- H2O + Phosphatidylglycerophosphate dioctadecanoyl <=> Phosphate + H+ + Phosphatidylglycerol dioctadecanoyl (rxn09106, EC 3.1.3.27)
Consumed in:
- 2 Phosphatidylglycerol dioctadecanoyl <=> Glycerol + cardiolipin tetraoctadecanoyl (rxn08231)
- 2-Acyl-sn-glycero-3-phosphoethanolamine (n-C18:0) + Phosphatidylglycerol dioctadecanoyl <=> Glycerophosphoethanolamine + acyl phosphatidylglycerol octadecanoyl (rxn08829)
- 2-Acyl-sn-glycero-3-phosphoglycerol octadecanoyl + Phosphatidylglycerol dioctadecanoyl <=> Glycerophosphoglycerol + acyl phosphatidylglycerol octadecanoyl (rxn08836)
- H2O + Phosphatidylglycerol dioctadecanoyl <=> H+ + ocdca + 2-Acyl-sn-glycero-3-phosphoglycerol octadecanoyl (rxn09142, EC 3.1.1.32)
- H2O + Phosphatidylglycerol dioctadecanoyl <=> H+ + ocdca + 1-Acyl-sn-glycero-3-phosphoglycerol octadecanoyl (rxn09163, EC 3.1.1.4)
- 0.01816 phosphatidylethanolamine ditetradecanoyl + 0.07327 phosphatidylethanolamine dihexadecanoyl + 0.02483 phosphatidylethanolamine dioctadecanoyl + 0.005699 Phosphatidylglycerol ditetradecanoyl + 0.02308 Phosphatidylglycerol dihexadecanoyl + 0.007846 Phosphatidylglycerol dioctadecanoyl + 0.05369 Diisoheptadecanoylphosphatidylethanolamine + 0.1262 Dianteisoheptadecanoylphosphatidylethanolamine + 0.008684 Diisotetradecanoylphosphatidylethanolamine + 0.1459 Diisopentadecanoylphosphatidylethanolamine + 0.2473 Dianteisopentadecanoylphosphatidylethanolamine + 0.0341 Diisohexadecanoylphosphatidylethanolamine + 0.008709 Triglucosyl-1,2 dipalmitoylglycerol + 0.002095 Triglucosyl-1,2 dimyristoylglycerol + 0.003029 Triglucosyl-1,2 distearoylglycerol + 0.006468 Triglucosyl-1,2 diisoheptadecanoylglycerol + 0.0152 Triglucosyl-1,2 dianteisoheptadecanoylglycerol + 0.001002 Triglucosyl-1,2 diisotetradecanoylglycerol + 0.0171 Triglucosyl-1,2 diisopentadecanoylglycerol + 0.02897 Triglucosyl-1,2 dianteisopentadecanoylglycerol + 0.004053 Triglucosyl-1,2 diisohexadecanoylglycerol + 0.01694 Diisoheptadecanoylphosphatidylglycerol + 0.03982 Dianteisoheptadecanoylphosphatidylglycerol + 0.002726 Diisotetradecanoylphosphatidylglycerol + 0.04589 Diisopentadecanoylphosphatidylglycerol + 0.07776 Dianteisopentadecanoylphosphatidylglycerol + 0.01074 Diisohexadecanoylphosphatidylglycerol + 0.01447 Diglucosyl-1,2 dipalmitoylglycerol + 0.003517 Diglucosyl-1,2 dimyristoylglycerol + 0.004989 Diglucosyl-1,2 distearoylglycerol + 0.0107 Diglucosyl-1,2 diisoheptadecanoylglycerol + 0.02515 Diglucosyl-1,2 dianteisoheptadecanoylglycerol + 0.001682 Diglucosyl-1,2 diisotetradecanoylglycerol + 0.02855 Diglucosyl-1,2 diisopentadecanoylglycerol + 0.04838 Diglucosyl-1,2 dianteisopentadecanoylglycerol + 0.006735 Diglucosyl-1,2 diisohexadecanoylglycerol + 0.01119 Monoglucosyl-1,2 dipalmitoylglycerol + 0.00276 Monoglucosyl-1,2 dimyristoylglycerol + 0.003807 Monoglucosyl-1,2 distearoylglycerol + 0.008216 Monoglucosyl-1,2 diisoheptadecanoylglycerol + 0.01931 Monoglucosyl-1,2 dianteisoheptadecanoylglycerol + 0.00132 Monoglucosyl-1,2 diisotetradecanoylglycerol + 0.02224 Monoglucosyl-1,2 diisopentadecanoylglycerol + 0.03768 Monoglucosyl-1,2 dianteisopentadecanoylglycerol + 0.005208 Monoglucosyl-1,2 diisohexadecanoylglycerol + 0.002845 Palmitoyllysylphophatidylglycerol + 0.0006934 Myristoyllysylphophatidylglycerol + 0.0009777 Stearoyllysylphophatidylglycerol + 0.0021 Isoheptadecanoyllysylphophatidylglycerol + 0.004935 Anteisoheptadecanoyllysylphophatidylglycerol + 0.0003316 Isotetradecanoyllysylphophatidylglycerol + 0.005621 Isopentadecanoyllysylphophatidylglycerol + 0.009523 Anteisopentadecanoyllysylphophatidylglycerol + 0.001324 Isohexadecanoyllysylphophatidylglycerol + 0.0005977 Palmitoylcardiolipin (B. subtilis) + 0.0001484 Myristoylcardiolipin (B. subtilis) + 0.0002022 Stearoylcardiolipin (B. subtilis) + 0.0004375 Isoheptadecanoylcardiolipin (B. subtilis) + 0.001028 Anteisoheptadecanoylcardiolipin (B. subtilis) + 0.001192 Isopentadecanoylcardiolipin (B. subtilis) + 0.002019 Anteisopentadecanoylcardiolipin (B. subtilis) + 0.0002781 Isohexadecanoylcardiolipin (B. subtilis) <=> Lipid composition of B. subtilis (rxn10201)
- ATP + L-Lysine + Phosphatidylglycerol dioctadecanoyl <=> PPi + AMP + Stearoyllysylphophatidylglycerol (rxn10327)
- 2 Phosphatidylglycerol dioctadecanoyl <=> Glycerol + Stearoylcardiolipin (B. subtilis) (rxn10336)
- 6.06e-05 phosphatidylethanolamine ditetradecanoyl + 5.57e-05 phosphatidylethanolamine dihexadecanoyl + 5.15e-05 phosphatidylethanolamine dioctadecanoyl + 5.78e-05 Phosphatidylglycerol ditetradecanoyl + 5.33e-05 Phosphatidylglycerol dihexadecanoyl + 4.95e-05 Phosphatidylglycerol dioctadecanoyl + 5.35e-05 Diisoheptadecanoylphosphatidylethanolamine + 5.35e-05 Dianteisoheptadecanoylphosphatidylethanolamine + 6.06e-05 Diisotetradecanoylphosphatidylethanolamine + 5.8e-05 Diisopentadecanoylphosphatidylethanolamine + 5.8e-05 Dianteisopentadecanoylphosphatidylethanolamine + 5.57e-05 Diisohexadecanoylphosphatidylethanolamine + 5.14e-05 Diisoheptadecanoylphosphatidylglycerol + 5.14e-05 Dianteisoheptadecanoylphosphatidylglycerol + 5.78e-05 Diisotetradecanoylphosphatidylglycerol + 5.55e-05 Diisopentadecanoylphosphatidylglycerol + 5.55e-05 Dianteisopentadecanoylphosphatidylglycerol + 5.33e-05 Diisohexadecanoylphosphatidylglycerol + 2.85e-05 Palmitoylcardiolipin (B. subtilis) + 3.11e-05 Myristoylcardiolipin (B. subtilis) + 2.63e-05 Stearoylcardiolipin (B. subtilis) + 2.74e-05 Isoheptadecanoylcardiolipin (B. subtilis) + 2.74e-05 Anteisoheptadecanoylcardiolipin (B. subtilis) + 2.97e-05 Isopentadecanoylcardiolipin (B. subtilis) + 2.97e-05 Anteisopentadecanoylcardiolipin (B. subtilis) + 2.85e-05 Isohexadecanoylcardiolipin (B. subtilis) <=> Generic lipid content (rxn11921)
- 0.0005013 Phosphatidylglycerol ditetradecanoyl + 0.0004623 Phosphatidylglycerol dihexadecanoyl + 0.000429 Phosphatidylglycerol dioctadecanoyl <=> Unbranched phosphatidylglycerol (rxn12468)
- 0.0115188 Phosphatidylglycerol ditetradecanoyl + 0.0466491 Phosphatidylglycerol dihexadecanoyl + 0.0158583 Phosphatidylglycerol dioctadecanoyl + 0.0176025 Triglucosyl-1,2 dipalmitoylglycerol + 0.00423439 Triglucosyl-1,2 dimyristoylglycerol + 0.00612218 Triglucosyl-1,2 distearoylglycerol + 0.0130731 Triglucosyl-1,2 diisoheptadecanoylglycerol + 0.0307221 Triglucosyl-1,2 dianteisoheptadecanoylglycerol + 0.00202523 Triglucosyl-1,2 diisotetradecanoylglycerol + 0.0345623 Triglucosyl-1,2 diisopentadecanoylglycerol + 0.0585539 Triglucosyl-1,2 dianteisopentadecanoylglycerol + 0.00819188 Triglucosyl-1,2 diisohexadecanoylglycerol + 0.0342389 Diisoheptadecanoylphosphatidylglycerol + 0.0804838 Dianteisoheptadecanoylphosphatidylglycerol + 0.00550976 Diisotetradecanoylphosphatidylglycerol + 0.0927524 Diisopentadecanoylphosphatidylglycerol + 0.157168 Dianteisopentadecanoylphosphatidylglycerol + 0.0217076 Diisohexadecanoylphosphatidylglycerol + 0.0292466 Diglucosyl-1,2 dipalmitoylglycerol + 0.00710852 Diglucosyl-1,2 dimyristoylglycerol + 0.0100837 Diglucosyl-1,2 distearoylglycerol + 0.0216267 Diglucosyl-1,2 diisoheptadecanoylglycerol + 0.0508329 Diglucosyl-1,2 dianteisoheptadecanoylglycerol + 0.00339964 Diglucosyl-1,2 diisotetradecanoylglycerol + 0.057705 Diglucosyl-1,2 diisopentadecanoylglycerol + 0.0977851 Diglucosyl-1,2 dianteisopentadecanoylglycerol + 0.0136127 Diglucosyl-1,2 diisohexadecanoylglycerol + 0.0226171 Monoglucosyl-1,2 dipalmitoylglycerol + 0.00557848 Monoglucosyl-1,2 dimyristoylglycerol + 0.00769467 Monoglucosyl-1,2 distearoylglycerol + 0.0166061 Monoglucosyl-1,2 diisoheptadecanoylglycerol + 0.0390292 Monoglucosyl-1,2 dianteisoheptadecanoylglycerol + 0.00266797 Monoglucosyl-1,2 diisotetradecanoylglycerol + 0.0449513 Monoglucosyl-1,2 diisopentadecanoylglycerol + 0.0761584 Monoglucosyl-1,2 dianteisopentadecanoylglycerol + 0.0105264 Monoglucosyl-1,2 diisohexadecanoylglycerol + 0.00575028 Palmitoyllysylphophatidylglycerol + 0.00140149 Myristoyllysylphophatidylglycerol + 0.00197612 Stearoyllysylphophatidylglycerol + 0.0042445 Isoheptadecanoyllysylphophatidylglycerol + 0.00997457 Anteisoheptadecanoyllysylphophatidylglycerol + 0.000670226 Isotetradecanoyllysylphophatidylglycerol + 0.0113611 Isopentadecanoyllysylphophatidylglycerol + 0.0192478 Anteisopentadecanoyllysylphophatidylglycerol + 0.00267606 Isohexadecanoyllysylphophatidylglycerol + 0.00120806 Palmitoylcardiolipin (B. subtilis) + 0.000299945 Myristoylcardiolipin (B. subtilis) + 0.000408685 Stearoylcardiolipin (B. subtilis) + 0.00088427 Isoheptadecanoylcardiolipin (B. subtilis) + 0.00207778 Anteisoheptadecanoylcardiolipin (B. subtilis) + 0.00240926 Isopentadecanoylcardiolipin (B. subtilis) + 0.00408078 Anteisopentadecanoylcardiolipin (B. subtilis) + 0.000562093 Isohexadecanoylcardiolipin (B. subtilis) <=> Lipid composition of B. subtilis (rxn13568)